Ortholog: citrate/tricarballylate utilization protein
KEGG ortholog K13795
Symbol: citB, tcuB

Functional classification
  KEGG Orthology (KO) > Not Included in Pathway or Brite > Unclassified: metabolism > Energy metabolism

References
  Lewis JA et al. The Tricarballylate utilization (tcuRABC) genes of Salmonella enterica serovar Typhimurium LT2. J Bacteriol 186:1629-37 (2004) PMID:14996793
